USP Drug Classification (part 3 of 5)
KEGG BRITE hierarchy br08302

Blood Glucose Regulators
    D11066 Ertugliflozin and sitagliptin
  Glimepiride/ Pioglitazone Hydrochloride
    D09848 Pioglitazone hydrochloride and glimepiride tablets (JP19)
  Glipizide/ Metformin Hydrochloride
    D10265 Glipizide and metformin hydrochloride
  Glyburide/ Metformin Hydrochloride
    D10266 Glyburide and metformin hydrochloride
  Insulin Degludec/ Liraglutide
    D11567 Insulin degludec and liraglutide
  Insulin Glargine/ Lixisenatide
    D11034 Insulin glargine and lixisenatide
  Linagliptin/ Metformin Hydrochloride
    D10264 Linagliptin and metformin hydrochloride
  Metformin Hydrochloride/ Pioglitazone Hydrochloride
    D09744 Pioglitazone hydrochloride and metformin hydrochloride (JP19)
  Metformin Hydrochloride/ Repaglinide
    D10500 Metformin hydrochloride and repaglinide
  Metformin Hydrochloride/ Saxagliptin
    D10263 Metformin hydrochloride and saxagliptin hydrochloride
  Metformin Hydrochloride/ Sitagliptin
    D10261 Metformin hydrochloride and sitagliptin phosphate
Glycemic Agents
  Dasiglucagon [DG:DG03173]
    D12314 Dasiglucagon hydrochloride
  Diazoxide
    D00294 Diazoxide (JAN/USP/INN)
  Glucagon [DG:DG00511]
    D00116 Glucagon (USP/INN)
    D02118 Glucagon hydrochloride
Insulins
  Insulin, Rapid-acting
    Insulin Aspart
      D04475 Insulin aspart (USP/INN)
    Insulin Glulisine, Human
      D04540 Insulin glulisine (USAN/INN)
    Insulin Human (Inhaled)
      D03230 Insulin human (USP/INN)
    Insulin Lispro
      D04477 Insulin lispro (USP/INN)
  Insulin, Short-acting
    Insulin Human
      D03230 Insulin human (USP/INN)
  Insulin, Intermediate-acting
    Isophane Insulin, Human
      D04547 Insulin, isophane (USP)
  Insulin, Long-acting
    Insulin Degludec
      D09727 Insulin degludec (USAN/INN)
    Insulin Detemir
      D04539 Insulin detemir (USAN/INN)
    Insulin Glargine
      D03250 Insulin glargine (USAN/INN)
  Insulin, Combinations
    Insulin Aspart Protamine, Human/ Insulin Aspart, Human
    Insulin Isophane, Human/ Insulin, Regular, Human
    Insulin Lispro/ Insulin Lispro Protamine, Human
    NPH Insulin, Human/ Regular Insulin, Human

Blood Products and Modifiers
Anticoagulants
  Direct Thrombin Inhibitors
    Dabigatran [DG:DG00164]
      D07082 Dabigatran etexilate mesylate (USAN)
  Factor Xa Inhibitors, Direct
    Apixaban
      D03213 Apixaban (JAN/USAN/INN)
    Betrixaban
      D08873 Betrixaban (USAN)
    Edoxaban [DG:DG01398]
      D09546 Edoxaban tosilate hydrate (JAN)
    Rivaroxaban
      D07086 Rivaroxaban (JAN/USAN/INN)
  Factor Xa Inhibitors, Indirect
    Fondaparinux
      D01844 Fondaparinux sodium (JAN/USP/INN)
  Heparin/ Heparinoids
    Heparin Sodium
      D02112 Heparin sodium (JP19/USP/INN)
  Low Molecular Weight Heparins
    Dalteparin [DG:DG00150]
      D03353 Dalteparin sodium (JAN/USP/INN)
    Enoxaparin [DG:DG00150]
      D03674 Enoxaparin sodium (JAN/USP/INN)
  PAR-1 Antagonist
    Vorapaxar [DG:DG01349]
      D09766 Vorapaxar sulfate (JAN/USAN)
  Vitamin K Antagonist
    Warfarin [DG:DG00149]
      D00564 Warfarin sodium (USP)
      D01280 Warfarin potassium (JP19)
Blood Component Deficiency/ Replacement
  Blood Component Deficiency/ Replacement, Hemophilia A
    Antihemophilic Factor (Recombinant)
    Antihemophilic factor (Recombinant), Fc Fusion Protein
    Antihemophilic Factor (Recombinant), Fc-VWF-XTEN Fusion Protein
    Antihemophilic factor (Recombinant), PEGylated
    Antihemophilic Factor (Recombinant), Porcine Sequence
    Antihemophilic Factor/ von Willebrand Factor Complex (Human)
    Antihemophilic factor, Human
    Antihemophilic factor, Human Recombinant
      D02958 Antihemophilic factor (USP)
    Anti-inhibitor Coagulant Complex
      D08793 Human blood-coagulation factor eight inhibitor bypassing activity complex, dried
    Coagulation Factor VIIa (Recombinant)
    Concizumab
      D11847 Concizumab (USAN)
    Desmopressin [DG:DG00497]
      D02235 Desmopressin acetate (USP)
    Emicizumab
      D10821 Emicizumab (USAN/INN)
    Fitusiran
      D11810 Fitusiran sodium (JAN)
    Marstacimab
      D11261 Marstacimab (USAN)
  Blood Component Deficiency/ Replacement, Hemophilia B
    Anti-inhibitor Coagulant Complex
      D08793 Human blood-coagulation factor eight inhibitor bypassing activity complex, dried
    Coagulation Factor IX (Recombinant)
      D08797 Freeze-dried human blood-coagulation factor IX
    Coagulation Factor IX (Recombinant), Albumin Fusion Protein (rIX-FP)
    Coagulation Factor IX (recombinant), Fc Fusion Protein
    Coagulation Factor IX (recombinant), Glycopegylated
    Coagulation Factor IX, Human
    Concizumab
      D11847 Concizumab (USAN)
    Factor IX Complex
      D04123 Factor IX complex (USP)
    Fitusiran
      D11810 Fitusiran sodium (JAN)
    Marstacimab
      D11261 Marstacimab (USAN)
  Blood Component Deficiency/ Replacement, Thrombosis
    Antithrombin (Recombinant)
      D10684 Antithrombin gamma (INN)
    Antithrombin III (human)
      D06571 Antithrombin III human (USP)
      D08795 Human antithrombin III, freeze-dried concentrated
    Protein C concentrate (Human)
      D08796 Human activated protein C, freeze-dried concentrated
  Blood Component Deficiency/ Replacement, von Willebrand Disease
    Antihemophilic Factor/ von Willebrand Factor Complex (Human)
    Desmopressin [DG:DG00497]
      D02235 Desmopressin acetate (USP)
    Von Willebrand Factor (Recombinant)
  Blood Component Deficiency/ Replacement, Other
    Coagulation factor X, Human
    Coagulation factor XIII A-subunit (Recombinant)
    Factor XIII concentrate (Human)
    Fibrinogen concentrate (Human)
Erythropoiesis Promoters
  Erythropoiesis-Stimulating Agents
    Darbepoetin Alfa
      D03651 Darbepoetin alfa (USAN/INN)
    Epoetin Alfa
      D03231 Epoetin alfa (USAN/INN)
    Methoxy Polyethylene Glycol-Epoetin Beta
      D09998 Epoetin beta pegol (genetical recombination) (JAN)
  Hypoxia-Inducible Factor Prolyl Hydroxylase Inhibitors
    Daprodustat
      D10874 Daprodustat (JAN/USAN/INN)
    Vadadustat
      D11078 Vadadustat (JAN/USAN/INN)
Hemostasis Agents
  Aminocaproic Acid
    D00160 Aminocaproic acid (USP/INN)
  Tranexamic Acid
    D01136 Tranexamic acid (JP19/USP/INN)
Platelet Modifying Agents
  Adenosine Diphosphate P2Y12 Inhibitors
    Clopidogrel [DG:DG00155]
      D00769 Clopidogrel bisulfate (USP)
    Prasugrel
      D05597 Prasugrel hydrochloride (JAN/USAN)
    Ticagrelor
      D09017 Ticagrelor (JAN/USAN/INN)
    Ticlopidine [DG:DG00156]
      D01028 Ticlopidine hydrochloride (JP19/USP)
  Platelet Modifying Agents, Other
    Aspirin [DG:DG00015]
      D00109 Aspirin (JP19/USP)
    Aspirin/ Dipyridamole
      D11615 Aspirin and dipyridamole
    Caplacizumab
      D11160 Caplacizumab (USAN/INN)
    Cilostazol
      D01896 Cilostazol (JP19/USP/INN)
    Dipyridamole
      D00302 Dipyridamole (JP19/USP/INN)
Blood Products and Modifiers, Other
  Anagrelide [DG:DG00727]
    D10255 Anagrelide hydrochloride hydrate (JAN)
  Avatrombopag [DG:DG01976]
    D10307 Avatrombopag maleate (JAN/USAN)
  Eltrombopag Olamine
    D03978 Eltrombopag olamine (JAN/USAN)
  Fostamatinib [DG:DG01419]
    D09348 Fostamatinib disodium (USAN)
  Luspatercept
    D11701 Luspatercept (USAN/INN)
  Lusutrombopag
    D10476 Lusutrombopag (JAN/USAN/INN)
  Mavorixafor
    D11510 Mavorixafor (USAN)
  Motixafortide [DG:DG03214]
    D12282 Motixafortide acetate (USAN)
  Plerixafor
    D08971 Plerixafor (JAN/USAN/INN)
  Rilzabrutinib
    D11873 Rilzabrutinib (JAN/USAN/INN)
  Romiplostim
    D08990 Romiplostim (USAN/INN)

Cardiovascular Agents
Alpha-adrenergic Agonists
  Clonidine [DG:DG00249]
    D00281 Clonidine (JAN/USP/INN)
    D00604 Clonidine hydrochloride (JP19/USP)
  Droxidopa
    D01277 Droxidopa (JP19/USAN/INN)
  Guanfacine [DG:DG00250]
    D00606 Guanfacine hydrochloride (JAN/USP)
  Methyldopa [DG:DG00248]
    D00405 Methyldopa (USP)
  Methyldopate
    D04997 Methyldopate hydrochloride (USP)
  Midodrine [DG:DG00224]
    D01307 Midodrine hydrochloride (JP19/USP)
  Phenylephrine [DG:DG00215]
    D00511 Phenylephrine hydrochloride (JP19/USP)
Alpha-adrenergic Blocking Agents
  Doxazosin [DG:DG00256]
    D00608 Doxazosin mesylate (USP)
  Phenoxybenzamine [DG:DG00285]
    D00507 Phenoxybenzamine hydrochloride (USP)
  Prazosin [DG:DG00253]
    D00609 Prazosin hydrochloride (JP19/USP)
  Terazosin [DG:DG00491]
    D00610 Terazosin hydrochloride (USP)
Angiotensin II Receptor Antagonists
  Azilsartan [DG:DG00351]
    D08865 Azilsartan kamedoxomil (USAN)
    D08864 Azilsartan (JAN/USAN/INN)
  Candesartan [DG:DG00350]
    D00626 Candesartan cilexetil (JP19/USP)
  Eprosartan [DG:DG00349]
    D02082 Eprosartan mesylate (USAN)
  Irbesartan
    D00523 Irbesartan (JP19/USP/INN)
  Losartan [DG:DG00348]
    D00357 Losartan potassium (JP19/USP)
  Olmesartan [DG:DG01544]
    D01204 Olmesartan medoxomil (JP19/USP)
  Telmisartan
    D00627 Telmisartan (JP19/USP/INN)
  Valsartan
    D00400 Valsartan (JP19/USP/INN)
Angiotensin-converting Enzyme (ACE) Inhibitors
  Benazepril [DG:DG00339]
    D00620 Benazepril hydrochloride (JAN/USP)
  Captopril
    D00251 Captopril (JP19/USP/INN)
  Enalapril [DG:DG00335]
    D00621 Enalapril maleate (JP19/USP)
  Fosinopril [DG:DG00341]
    D00622 Fosinopril sodium (USP)
  Lisinopril [DG:DG00336]
    D00362 Lisinopril (USP)
  Moexipril [DG:DG00344]
    D00623 Moexipril hydrochloride (USP)
  Perindopril [DG:DG00337]
    D00624 Perindopril erbumine (JAN/USP)
  Quinapril [DG:DG00338]
    D00459 Quinapril hydrochloride (JP19/USP)
  Ramipril
    D00421 Ramipril (USP/INN)
  Trandolapril
    D00383 Trandolapril (JAN/USP/INN)
Antiarrhythmics
  Vaughn Williams-Class I
    Disopyramide [DG:DG00194]
      D00637 Disopyramide phosphate (JAN/USP)
      D00303 Disopyramide (JP19/USAN/INN)
    Flecainide [DG:DG00201]
      D00638 Flecainide acetate (JP19/USP)
    Mexiletine [DG:DG00197]
      D00639 Mexiletine hydrochloride (JP19/USP)
    Procainamide [DG:DG00193]
      D00477 Procainamide hydrochloride (JP19/USP)
    Propafenone [DG:DG00200]
      D00640 Propafenone hydrochloride (JP19/USP)
    Quinidine [DG:DG00192]
      D02272 Quinidine sulfate (USP)
      D00642 Quinidine gluconate (USP)
  Vaughn Williams-Class II
    Acebutolol [DG:DG00314]
      D00597 Acebutolol hydrochloride (JP19/USP)
    Propranolol [DG:DG00305]
      D00483 Propranolol hydrochloride (JP19/USP)
  Vaughn Williams-Class III
    Amiodarone [DG:DG00204]
      D00636 Amiodarone hydrochloride (JP19/USP)
    Dofetilide
      D00647 Dofetilide (JAN/USP/INN)
    Dronedarone [DG:DG00207]
      D03914 Dronedarone hydrochloride (USP)
    Sotalol [DG:DG00307]
      D01026 Sotalol hydrochloride (JAN/USP)
  Vaughn Williams-Class IV
    Diltiazem [DG:DG00331]
      D00616 Diltiazem hydrochloride (JP19/USP)
    Verapamil [DG:DG00329]
      D00619 Verapamil hydrochloride (JP19/USP)
  Vaughn Williams-Class V
    Digoxin
      D00298 Digoxin (JP19/USP)
Beta-adrenergic Blocking Agents
  Beta-1 Selective
    Atenolol
      D00235 Atenolol (JP19/USP/INN)
    Betaxolol [DG:DG00315]
      D00598 Betaxolol hydrochloride (JP19/USP)
    Bisoprolol [DG:DG00316]
      D00634 Bisoprolol fumarate (JP19/USP)
      D02342 Bisoprolol (JAN/USAN/INN)
    Metoprolol [DG:DG00313]
      D00601 Metoprolol tartrate (JP19/USP)
      D00635 Metoprolol succinate (USP)
    Nebivolol [DG:DG00319]
      D06622 Nebivolol hydrochloride (USAN)
  Non-Selective
    Nadolol
      D00432 Nadolol (JP19/USP/INN)
    Propranolol [DG:DG00305]
      D00483 Propranolol hydrochloride (JP19/USP)
    Timolol [DG:DG00306]
      D00603 Timolol maleate (JP19/USP)
  Beta-adrenergic Blocking Agents, Other
    Acebutolol [DG:DG00314]
      D00597 Acebutolol hydrochloride (JP19/USP)
    Carvedilol [DG:DG00321]
      D00255 Carvedilol (JP19/USP/INN)
      D03415 Carvedilol phosphate (USAN)
    Labetalol [DG:DG00320]
      D00600 Labetalol hydrochloride (JP19/USP)
    Pindolol
      D00513 Pindolol (JP19/USP/INN)
Calcium Channel Blocking Agents, Dihydropyridines
  Amlodipine [DG:DG00322]
    D00615 Amlodipine besylate (USP)
  Felodipine
    D00319 Felodipine (JP19/USP/INN)
  Isradipine
    D00349 Isradipine (USP/INN)
  Levamlodipine [DG:DG03091]
    D11723 Levamlodipine maleate (USAN)
  Nicardipine [DG:DG00323]
    D00617 Nicardipine hydrochloride (JP19/USAN)
  Nifedipine
    D00437 Nifedipine (JP19/USP/INN)
  Nimodipine
    D00438 Nimodipine (USP/INN)
  Nisoldipine
    D00618 Nisoldipine (JAN/USAN/INN)
Calcium Channel Blocking Agents, Nondihydropyridines
  Diltiazem [DG:DG00331]
    D00616 Diltiazem hydrochloride (JP19/USP)
  Verapamil [DG:DG00329]
    D00619 Verapamil hydrochloride (JP19/USP)
Diuretics, Loop
  Bumetanide
    D00247 Bumetanide (JP19/USP/INN)
  Ethacrynate [DG:DG00274]
    D04079 Ethacrynate sodium (USP)
  Ethacrynic Acid [DG:DG00274]
    D00313 Ethacrynic acid (USP)
  Furosemide [DG:DG00272]
    D00331 Furosemide (JP19/USP/INN)
  Torsemide [DG:DG00273]
    D00382 Torsemide (USP)
Diuretics, Potassium-sparing
  Amiloride [DG:DG00275]
    D00649 Amiloride hydrochloride (USP)
  Triamterene
    D00386 Triamterene (JP19/USP/INN)
Diuretics, Thiazide
  Chlorothiazide [DG:DG00268]
    D00519 Chlorothiazide (JAN/USP/INN)
    D03471 Chlorothiazide sodium (USP)
  Chlorthalidone
    D00272 Chlorthalidone (USP)
  Hydrochlorothiazide
    D00340 Hydrochlorothiazide (JP19/USP/INN)
  Indapamide [DG:DG00269]
    D00345 Indapamide (JP19/USP)
  Metolazone
    D00431 Metolazone (JAN/USP/INN)
Dyslipidemics, Fibric Acid Derivatives [DG:DG01547]
  Choline Fenofibrate [DG:DG01548]
    D08890 Choline fenofibrate (USAN/INN)
  Fenofibrate [DG:DG01548]
    D00565 Fenofibrate (JP19/USP/INN)
  Fenofibric Acid
    D11579 Fenofibric acid
  Gemfibrozil
    D00334 Gemfibrozil (JAN/USP/INN)
Dyslipidemics, HMG CoA Reductase Inhibitors [DG:DG01660]
  Atorvastatin [DG:DG00355]
    D02258 Atorvastatin calcium (USP)
    D11095 Atorvastatin calcium propylene glycol solvate
  Fluvastatin [DG:DG00354]
    D00892 Fluvastatin sodium (JAN/USP)
  Lovastatin
    D00359 Lovastatin (USP/INN)
  Pitavastatin [DG:DG01838]
    D01862 Pitavastatin calcium (JAN)
    D10568 Pitavastatin calcium hydrate (JP19)
    D11092 Pitavastatin magnesium
  Pravastatin [DG:DG00353]
    D00893 Pravastatin sodium (JP19/USP)
  Rosuvastatin [DG:DG00357]
    D01915 Rosuvastatin calcium (JP19/USP)
  Simvastatin
    D00434 Simvastatin (JP19/USP/INN)
Dyslipidemics, PCSK9 Inhibitor [DG:DG03128]
  Alirocumab
    D10335 Alirocumab (USAN)
  Evolocumab
    D10557 Evolocumab (USAN/INN)
Dyslipidemics, Other
  Bempedoic Acid
    D10691 Bempedoic acid (JAN/USAN/INN)
  Cholestyramine
    D02690 Cholestyramine resin (USP)
  Colesevelam [DG:DG00361]
    D03582 Colesevelam hydrochloride (USAN)
  Colestipol [DG:DG00359]
    D02113 Colestipol hydrochloride (USP)
  Evinacumab
    D11753 Evinacumab (USAN/INN)
  Ezetimibe
    D01966 Ezetimibe (JAN/USP/INN)
  Ezetimibe/ Rosuvastatin Calcium
    D11520 Ezetimibe and rosuvastatin
  Icosapent Ethyl
    D01892 Icosapent ethyl (USAN)
  Inclisiran [DG:DG03216]
    D12293 Inclisiran sodium (JAN)
  Lomitapide [DG:DG00362]
    D09638 Lomitapide mesylate (USAN)
  Niacin [DG:DG00282]
    D00049 Niacin (USP)
  Omega-3-acid Ethyl Esters
    D05255 Omega-3-acid ethyl esters (USP)
Mineralocorticoid Receptor Antagonist [DG:DG01676]
  Eplerenone
    D01115 Eplerenone (JP19/USAN/INN)
  Finerenone
    D10633 Finerenone (JAN/USAN/INN)
  Spironolactone
    D00443 Spironolactone (JP19/USP/INN)
Sodium-Glucose Co-transporter 2 (SGLT2) Inhibitors [DG:DG01794]
  Canagliflozin
    D09592 Canagliflozin (USAN/INN)
  Dapagliflozin [DG:DG00122]
    D09763 Dapagliflozin propanediol (USAN)
  Empagliflozin
    D10459 Empagliflozin (JAN/USAN/INN)
  Ertugliflozin [DG:DG02836]
    D11043 Ertugliflozin pidolate
  Sotagliflozin
    D10669 Sotagliflozin (USAN/INN)
Vasodilators
  Endothelin Receptor Antagonists
    Aprocitentan
      D11441 Aprocitentan (USAN/INN)
    Atrasentan
      D03009 Atrasentan hydrochloride (USAN)
  Guanylate Cyclase (sGC) Stimulators
    Vericiguat
      D11051 Vericiguat (JAN/USAN/INN)
  Vasodilators, Direct-acting Arterial
    Hydralazine [DG:DG00261]
      D01302 Hydralazine hydrochloride (JP19/USP)
    Minoxidil
      D00418 Minoxidil (JAN/USP/INN)
  Vasodilators, Direct-acting Arterial/Venous
    Isosorbide Dinitrate [DG:DG01270]
      D00516 Isosorbide dinitrate (JP19/USP/INN)
    Isosorbide Mononitrate [DG:DG01270]
      D00630 Isosorbide mononitrate (JP19/USP/INN)
    Nitroglycerin
      D00515 Nitroglycerin (JP19/USP)
Cardiovascular Agents, Other
  Acetazolamide [DG:DG01134]
    D00218 Acetazolamide (JP19/USP/INN)
    D01196 Acetazolamide sodium (JAN)
  Aliskiren [DG:DG00352]
    D06412 Aliskiren fumarate (JAN/USAN)
  Digoxin
    D00298 Digoxin (JP19/USP)
  Ivabradine [DG:DG00246]
    D08095 Ivabradine hydrochloride (JAN/USAN)
  Mavacamten
    D12265 Mavacamten (JAN/USAN/INN)
  Mecamylamine [DG:DG00252]
    D00611 Mecamylamine hydrochloride (USP)
  Pentoxifylline
    D00501 Pentoxifylline (JAN/USP/INN)
  Ranolazine [DG:DG00247]
    D05700 Ranolazine (USAN/INN)
  Sparsentan
    D11776 Sparsentan (JAN/USAN/INN)
Cardiovascular Agents, Combinations
  Aliskiren Fumarate/ Hydrochlorothiazide
    D10289 Aliskiren hemifumarate and hydrochlorothiazide
  Amiloride Hydrochloride/ Hydrochlorothiazide
    D10271 Amiloride hydrochloride and hydrochlorothiazide
  Amlodipine Besylate/ Atorvastatin Calcium
    D08488 Amlodipine besilate and atorvastatin calcium
  Amlodipine Besylate/ Benazepril Hydrochloride
    D11069 Amlodipine and benazepril
  Amlodipine Besylate/ Celecoxib
    D11705 Amlodipine and celecoxib
  Amlodipine Besylate/ Hydrochlorothiazide/ Olmesartan Medoxomil
    D10288 Olmesartan medoxomil, amlodipine besylate and hydrochlorothiazide
  Amlodipine Besylate/ Hydrochlorothiazide/ Valsartan
    D10286 Amlodipine, valsartan and hydrochlorothiazide
  Amlodipine Besylate/ Olmesartan Medoxomil
    D10285 Amlodipine besylate and olmesartan medoxomil
  Amlodipine Besylate/ Perindopril Arginine
    D11581 Perindopril and amlodipine
  Amlodipine Besylate/ Telmisartan
    D09743 Telmisartan and amlodipine besilate (JP19)
  Amlodipine Besylate/ Valsartan
    D09745 Valsartan and amlodipine besilate
  Atenolol/ Chlorthalidone
    D10592 Atenolol and chlorthalidone
  Azilsartan Medoxomil/ Chlorthalidone
    D10589 Azilsartan medoxomil and chlorthalidone
  Bempedoic Acid/ Ezetimibe
    D11794 Bempedoic acid and ezetimibe
  Benazepril Hydrochloride/ Hydrochlorothiazide
    D10279 Benazepril hydrochloride and hydrochlorothiazide
  Bendroflumethiazide/ Nadolol
    D10272 Nadolol and bendroflumethiazide
  Bisoprolol Fumarate/ Hydrochlorothiazide
    D10275 Bisoprolol fumarate and hydrochlorothiazide
  Candesartan Cilexetil/ Hydrochlorothiazide
    D09196 Candesartan cilexetil and hydrochlorothiazide (JP19)
  Captopril/ Hydrochlorothiazide
    D10276 Captopril and hydrochlorothiazide
  Enalapril Maleate/ Hydrochlorothiazide
    D10277 Enalapril maleate and hydrochlorothiazide
  Ezetimibe/ Simvastatin
    D10257 Ezetimibe and simvastatin
  Fosinopril Sodium/ Hydrochlorothiazide
    D10280 Fosinopril and hydrochlorothiazide
  Hydralazine Hydrochloride/ Isosorbide Dinitrate
    D10209 Hydralazine hydrochloride and isosorbide dinitrate
  Hydrochlorothiazide/ Irbesartan
    D10249 Irbesartan and hydrochlorothiazide
  Hydrochlorothiazide/ Lisinopril
    D10268 Hydrochlorothiazide and lisinopril
  Hydrochlorothiazide/ Losartan Potassium
    D07895 Losartan potassium and hydrochlorothiazide (JP19)
  Hydrochlorothiazide/ Methyldopa
    D10267 Methyldopa and hydrochlorothiazide
  Hydrochlorothiazide/ Metoprolol Succinate
    D10273 Metoprolol and hydrochlorothiazide
  Hydrochlorothiazide/ Metoprolol Tartrate
    D10273 Metoprolol and hydrochlorothiazide
  Hydrochlorothiazide/ Moexipril Hydrochloride
    D10281 Moexipril hydrochloride and hydrochlorothiazide
  Hydrochlorothiazide/ Olmesartan Medoxmil
    D10284 Olmesartan medoxomil and hydrochlorothiazide
  Hydrochlorothiazide/ Propranolol Hydrochloride
    D10274 Propranolol hydrochloride and hydrochlorothiazide
  Hydrochlorothiazide/ Quinapril Hydrochloride
    D10278 Quinapril hydrochloride and hydrochlorothiazide
  Hydrochlorothiazide/ Spironolactone
    D10270 Spironolactone and hydrochlorothiazide
  Hydrochlorothiazide/ Telmisartan
    D09219 Telmisartan and hydrochlorothiazide (JP19)
  Hydrochlorothiazide/ Triamterene
    D10269 Hydrochlorothiazide and triamterene
  Hydrochlorothiazide/ Valsartan
    D09197 Valsartan and hydrochlorothiazide (JP19)
  Sacubitril/ Valsartan
    D10226 Sacubitril valsartan sodium hydrate (JAN)
  Trandolapril/ Verapamil Hydrochloride
    D10282 Trandolapril and verapamil hydrochloride
  Telmisartan/ Amlodipine/ Indapamide

Central Nervous System Agents
Amyotrophic Lateral Sclerosis (ALS) Agents
  Edaravone
    D01552 Edaravone (USAN/JP19/INN)
  Riluzole
    D00775 Riluzole (JAN/USP/INN)
  Sodium Phenylbutyrate/ Taurursodiol
    D12439 Sodium phenylbutyrate and taurursodiol
  Tofersen
    D11811 Tofersen (JAN/USAN/INN)
Attention Deficit Hyperactivity Disorder Agents, Amphetamines
  Amphetamine [DG:DG00966]
    D07445 Amfetamine (INN)
    D02074 Amphetamine sulfate (USP)
  Amphetamine Aspartate/ Amphetamine Sulfate/ Dextroamphetamine Saccharate/ Dextroamphetamine Sulfate
    D11624 Amphetamine aspartate, amphetamine sulfate, dextroamphetamine saccharate and dextroamphetamine sulfate
  Dextroamphetamine [DG:DG00967]
    D02078 Dextroamphetamine sulfate (USP)
  Lisdexamfetamine [DG:DG00973]
    D04747 Lisdexamfetamine dimesylate (USAN)
  Methamphetamine [DG:DG00968]
    D02242 Methamphetamine hydrochloride (JP19/USP)
Attention Deficit Hyperactivity Disorder Agents, Non-amphetamines
  Atomoxetine [DG:DG00970]
    D02574 Atomoxetine hydrochloride (JAN/USP)
  Clonidine [DG:DG00249]
    D00604 Clonidine hydrochloride (JP19/USP)
  Dexmethylphenidate Hydrochloride/ Serdexmethylphenidate Chloride
    D11989 Serdexmethylphenidate and dexmethylphenidate
  Dexmethylphenidate [DG:DG00972]
    D03721 Dexmethylphenidate hydrochloride (USAN)
  Guanfacine [DG:DG00250]
    D00606 Guanfacine hydrochloride (JAN/USP)
  Methylphenidate [DG:DG00969]
    D04999 Methylphenidate (USAN/INN)
    D01296 Methylphenidate hydrochloride (JAN/USP)
  Viloxazine [DG:DG00956]
    D02572 Viloxazine hydrochloride (USAN)
Fibromyalgia Agents
  Cyclobenzaprine [DG:DG00775]
    D00772 Cyclobenzaprine hydrochloride (USP)
  Duloxetine [DG:DG00962]
    D01179 Duloxetine hydrochloride (JAN/USP)
  Milnacipran [DG:DG00960]
    D01107 Milnacipran hydrochloride (JAN/USAN)
  Pregabalin
    D02716 Pregabalin (JP19/USAN/INN)
Multiple Sclerosis Agents
  Dimethyl Fumarate
    D03846 Dimethyl fumarate (JAN/USAN)
  Diroximel Fumarate
    D11154 Diroximel fumarate (JAN/USAN/INN)
  Monomethyl Fumarate
    D11492 Monomethyl fumarate (USAN)
  Dalfampridine
    D04127 Dalfampridine (USAN)
  Teriflunomide
    D10172 Teriflunomide (USAN)
  Interferon Beta-1a [DG:DG01751]
    D04554 Interferon beta-1a (USAN)
  Interferon Beta-1b [DG:DG01751]
    D00746 Interferon beta-1b (USAN/INN)
  Peginterferon Beta-1a
    D10483 Peginterferon beta-1a (USAN/INN)
  Fingolimod [DG:DG00741]
    D04187 Fingolimod hydrochloride (JAN/USAN)
    D12549 Fingolimod lauryl sulfate
  Ozanimod [DG:DG02827]
    D10967 Ozanimod hydrochloride (JAN/USAN)
  Ponesimod
    D11215 Ponesimod (USAN/INN)
  Siponimod [DG:DG03018]
    D11072 Siponimod fumarate (USAN)
  Alemtuzumab
    D02802 Alemtuzumab (USAN/INN)
  Cladribine
    D01370 Cladribine (JAN/USP/INN)
  Glatiramer
    D04318 Glatiramer acetate (JAN/USAN)
  Mitoxantrone [DG:DG00701]
    D02166 Mitoxantrone hydrochloride (JAN/USP)
  Natalizumab
    D06886 Natalizumab (USAN/INN)
  Ocrelizumab
    D05218 Ocrelizumab (USAN)
  Ocrelizumab/ Hyaluronidase
    D05218 Ocrelizumab (USAN)
  Ublituximab
    D11243 Ublituximab (USAN/INN)
Central Nervous System Agents, Other
  Amifampridine [DG:DG02003]
    D10228 Amifampridine (USAN/INN)
    D10689 Amifampridine phosphate (JAN/USAN)
  Carbamazepine
    D00252 Carbamazepine (JP19/USP/INN)
  Deutetrabenazine
    D10701 Deutetrabenazine (USAN/INN)
  Dextromethorphan Hydrobromide/ Quinidine Sulfate
    D10208 Dextromethorphan hydrobromide and quinidine sulfate
  Fezolinetant
    D11976 Fezolinetant (JAN/USAN)
  Gabapentin [DG:DG01245]
    D00332 Gabapentin (JAN/USP/INN)
    D09539 Gabapentin enacarbil (JAN/USAN/INN)
  Pregabalin
    D02716 Pregabalin (JP19/USAN/INN)
  Tetrabenazine
    D08575 Tetrabenazine (JAN/INN)
  Valbenazine [DG:DG02115]
    D10999 Valbenazine tosylate (USAN)

Contraceptives
Oral Contraceptives Combinations
  Desogestrel/ Ethinyl Estradiol
    D04484 Desogestrel and ethinylestradiol
  Dienogest/ Estradiol Valerate
    D10461 Dienogest and estradiol valerate
  Drospirenone/ Estetrol
    D12047 Drospirenone and estetrol
  Drospirenone/ Estradiol
    D12497 Drospirenone and estradiol
  Drospirenone/ Ethinyl Estradiol
    D09741 Drospirenone and ethinylestradiol
  Drospirenone/ Ethinyl Estradiol/ Levomefolate Calcium
    D12130 Drospirenone, ethinyl estradiol and levomefolate calcium
  Ethinyl Estradiol/ Ethynodiol Diacetate
    D04460 Ethinylestradiol and ethynodiol diacetate
  Ethinyl Estradiol/ Levonorgestrel
    D04482 Ethinylestradiol and levonorgestrel
  Ethinyl Estradiol/ Norethindrone
    D04483 Ethinylestradiol and norethisterone
  Ethinyl Estradiol/ Norgestimate
    D10590 Norgestimate and ethinyl estradiol
Oral Progestins
  Drospirenone
    D03917 Drospirenone (JAN/USP/INN)
  Levonorgestrel
    D00950 Levonorgestrel (JAN/USP/INN)
  Norethindrone [DG:DG00456]
    D00182 Norethindrone (USP)
    D00953 Norethindrone acetate (USP)
Contraceptives, Other
  Citric Acid/ Lactic Acid/ Potassium Bitartrate
    D12498 Lactic acid, L-citric acid and potassium bitartrate
  Copper
  Ethinyl Estradiol/ Etonogestrel
    D11655 Ethinylestradiol and etonogestrel
  Ethinyl Estradiol/ Norelgestromin
    D10839 Norelgestromin and ethinyl estradiol
  Ethinyl Estradiol/ Segesterone Acetate
    D11654 Ethinylestradiol and segesterone
  Etonogestrel
    D04104 Etonogestrel (USAN/INN)
  Levonorgestrel
    D00950 Levonorgestrel (JAN/USP/INN)
  Medroxyprogesterone [DG:DG00458]
    D00951 Medroxyprogesterone acetate (JP19/USP)
  Ulipristal [DG:DG00459]
    D09687 Ulipristal acetate (JAN/USAN)

Dental and Oral Agents
Cevimeline [DG:DG00993]
  D00661 Cevimeline hydrochloride (USAN)
Chlorhexidine [DG:DG00001]
  D00858 Chlorhexidine gluconate (JP19/USP)
Doxycycline [DG:DG00008]
  D00307 Doxycycline (USP)
  D02129 Doxycycline hyclate (USP)
Minocycline [DG:DG00009]
  D00850 Minocycline hydrochloride (JP19/USP)
Pilocarpine [DG:DG00992]
  D02200 Pilocarpine hydrochloride (JP19/USP)
Prilocaine [DG:DG00803]
  D01243 Prilocaine hydrochloride (USP)
Triamcinolone [DG:DG00010]
  D00983 Triamcinolone acetonide (JP19/USP)

Dermatological Agents
Acne and Rosacea Agents
  Retinoids
    Acitretin
      D02754 Acitretin (USP/INN)
    Adapalene
      D01112 Adapalene (JAN/USP/INN)
    Isotretinoin [DG:DG00434]
      D00348 Isotretinoin (JAN/USP)
    Tazarotene
      D01132 Tazarotene (JAN/USAN/INN)
    Tretinoin [DG:DG00433]
      D00094 Tretinoin (JAN/USP/INN)
    Trifarotene
      D11225 Trifarotene (USAN/INN)
  Acne and Rosacea Agents, Other
    Azelaic Acid
      D03034 Azelaic acid (USAN/INN)
    Brimonidine [DG:DG00442]
      D02076 Brimonidine tartrate (JAN/USAN)
    Clascoterone
      D11451 Clascoterone (USAN)
    Minocycline [DG:DG00009]
      D00850 Minocycline hydrochloride (JP19/USP)
    Oxymetazoline [DG:DG01029]
      D01022 Oxymetazoline hydrochloride (JAN/USP)
  Acne and Rosacea Agents, Combinations
    Adapalene/ Benzoyl Peroxide
      D10792 Adapalene and benzoyl peroxide
    Adapalene/ Benzoyl Peroxide/ Clindamycin Phosphate
      D12969 Adapalene, benzoyl peroxide and clindamycin
    Benzoyl Peroxide/ Clindamycin Phosphate
      D10602 Clindamycin phosphate and benzoyl peroxide
    Benzoyl Peroxide/ Erythromycin
      D11646 Benzoyl peroxide and erythromycin
    Benzoyl Peroxide/ Tretinoin
      D12338 Benzoyl peroxide and tretinoin
    Clindamycin Phosphate/ Tretinoin
      D11084 Clindamycin phosphate and tretinoin
Dermatitis and Pruitus Agents
  Janus Kinase (JAK) Inhibitors [DG:DG02020]
    Delgocitinib
      D11046 Delgocitinib (JAN/USAN/INN)
    Ruxolitinib [DG:DG00719]
      D09960 Ruxolitinib phosphate (JAN/USAN)
  Glucocorticoids, Low Potency
    Alclometasone [DG:DG00415]
      D01820 Alclometasone dipropionate (JAN/USP)
    Clocortolone [DG:DG00416]
      D02287 Clocortolone pivalate (USP)
    Desonide
      D03696 Desonide (USP/INN)
    Hydrocortisone [DG:DG00012]
      D00088 Hydrocortisone (JP19/USP/INN)
      D00165 Hydrocortisone acetate (JP19/USP)
  Glucocorticoids, Medium Potency
    Betamethasone [DG:DG00095]
      D01357 Betamethasone valerate (JP19/USP)
    Desoximetasone
      D03697 Desoximetasone (USP/INN)
    Fluocinolone Acetonide
      D01825 Fluocinolone acetonide (JP19/USP/INN)
    Flurandrenolide
      D00328 Flurandrenolide (USP)
    Fluticasone [DG:DG00420]
      D01708 Fluticasone propionate (JAN/USP)
    Hydrocortisone [DG:DG00012]
      D01619 Hydrocortisone butyrate (JP19/USP)
      D01886 Hydrocortisone probutate (USAN)
      D02288 Hydrocortisone valerate (USP)
    Mometasone [DG:DG00419]
      D00690 Mometasone furoate (JAN/USP)
      D03325 Mometasone furoate hydrate (JAN)
    Prednicarbate
      D05601 Prednicarbate (USP/INN)
    Triamcinolone [DG:DG00010]
      D00983 Triamcinolone acetonide (JP19/USP)
      D00385 Triamcinolone (JP19/USP/INN)
  Glucocorticoids, High Potency
    Amcinonide
      D01387 Amcinonide (JAN/USP/INN)
    Betamethasone [DG:DG00095]
      D01637 Betamethasone dipropionate (JP19/USP)
    Desoximetasone
      D03697 Desoximetasone (USP/INN)
    Diflorasone [DG:DG00418]
      D01327 Diflorasone diacetate (JP19/USP)
    Fluocinolone Acetonide
      D01825 Fluocinolone acetonide (JP19/USP/INN)
    Fluocinonide
      D00325 Fluocinonide (JP19/USP/INN)
    Halcinonide
      D01308 Halcinonide (JAN/USP/INN)
    Methylprednisolone [DG:DG00410]
      D00979 Methylprednisolone acetate (JAN/USP)
    Triamcinolone [DG:DG00010]
      D00983 Triamcinolone acetonide (JP19/USP)
      D00385 Triamcinolone (JP19/USP/INN)
  Glucocorticoids, Very High Potency
    Betamethasone [DG:DG00095]
      D01637 Betamethasone dipropionate (JP19/USP)
    Clobetasol [DG:DG00422]
      D01272 Clobetasol propionate (JP19/USP)
    Halobetasol [DG:DG00421]
      D04409 Halobetasol propionate (USP)
  Dermatitis and Pruitus Agents, Other
    Ammonium Lactate
      D02920 Ammonium lactate (USAN)
    Crisaborole
      D10873 Crisaborole (USAN/INN)
    Difelikefalin [DG:DG02914]
      D10890 Difelikefalin acetate (JAN)
    Doxepin [DG:DG00937]
      D00814 Doxepin hydrochloride (USP)
    Pimecrolimus
      D05480 Pimecrolimus (JAN/USAN/INN)
    Selenium
      D05815 Selenium sulfide (USP)
    Tacrolimus [DG:DG00439]
      D00107 Tacrolimus (USP/INN)
    Tralokinumab
      D09979 Tralokinumab (USAN/INN)
Pediculicides/Scabicides
  Abametapir
    D10687 Abametapir (USAN/INN)
  Ivermectin
    D00804 Ivermectin (JAN/USP/INN)
  Malathion
    D00534 Malathion (USP)
  Spinosad
    D09384 Spinosad (USAN)
  Crotamiton
    D01381 Crotamiton (JAN/USP/INN)
  Lindane
    D00360 Lindane (USP/INN)
  Permethrin
    D05443 Permethrin (USAN/INN)
Topical Anti-infectives
  Antibacterials, Dermatological
    Acetic Acid
      D00010 Acetic acid, glacial (USP)
    Benzoyl Peroxide
      D03093 Benzoyl peroxide (JAN/USP)
    Clindamycin [DG:DG00435]
      D00277 Clindamycin (USAN/INN)
      D01073 Clindamycin phosphate (JP19/USP)
      D01990 Clindamycin palmitate hydrochloride (JAN/USP)
      D02132 Clindamycin hydrochloride (JP19/USP)
    Dapsone
      D00592 Dapsone (USP)
    Erythromycin [DG:DG00436]
      D00140 Erythromycin (JP19/USP/INN)
      D01361 Erythromycin ethylsuccinate (JP19/USP)
      D02009 Erythromycin lactobionate (JP19/USP)
      D02184 Erythromycin stearate (JP19/USP)
    Gentamicin [DG:DG00401]
      D01063 Gentamicin sulfate (JP19/USP)
    Mafenide [DG:DG00404]
      D01166 Mafenide acetate (JAN/USP)
    Mupirocin [DG:DG00402]
      D01076 Mupirocin (USP/INN)
      D02195 Mupirocin calcium (USP)
    Ozenoxacin
      D09544 Ozenoxacin (JAN/USAN/INN)
    Retapamulin
      D05720 Retapamulin (USAN/INN)
  Antifungals, Dermatological
    Butenafine [DG:DG00378]
      D01093 Butenafine hydrochloride (JP19/USAN)
    Butoconazole [DG:DG00444]
      D00880 Butoconazole nitrate (USP)
    Ciclopirox [DG:DG00374]
      D03488 Ciclopirox (USP/INN)
      D01364 Ciclopirox olamine (JAN/USP)
    Clotrimazole
      D00282 Clotrimazole (JP19/USP/INN)
    Econazole [DG:DG00363]
      D00881 Econazole nitrate (JAN/USP)
    Efinaconazole
      D10021 Efinaconazole (JAN/USAN/INN)
    Ketoconazole
      D00351 Ketoconazole (JP19/USP)
    Luliconazole
      D01980 Luliconazole (JAN/USAN/INN)
